A compound

[Properties]
  Formula: C24H40O4
  Exact mass: 392.2927
  Mol weight: 392.57

[Reactions]
  Glycodeoxycholate + H2O <=> this compound + Glycine (R04486, EC 3.5.1.24)
  Taurodeoxycholate + H2O <=> this compound + Taurine (R04487, EC 3.5.1.24)
  3alpha,12alpha-Dihydroxy-5beta-chol-6-enoate + 2 H+ <=> this compound (R05836)
  this compound + FAD + H2O <=> Cholic acid + FADH2 (R07220)
  Deoxycholoyl-CoA + Cholic acid <=> this compound + Choloyl-CoA (R07295, EC 2.8.3.25)

[Pathways]
  Secondary bile acid biosynthesis (map00121)
  Bile secretion (map04976)

[Classification]
  Compounds with biological roles > Steroids > 24-Carbon atoms > Cholane derivatives
  Lipids > ST  Sterol lipids > ST04 Bile acids and derivatives > ST0401 C24 bile acids, alcohols, and derivatives

This compound is Deoxycholic acid.
KEGG compound C04483
Also called: Deoxycholate; 3alpha,12alpha-Dihydroxy-5beta-cholanate; 3alpha,12alpha-Dihydroxy-5beta-cholanic acid

[Comment]
  Same as: D10781

[Cross-references]
  CAS: 83-44-3
  PubChem: 7102
  ChEBI: 28834
  LIPIDMAPS: LMST04010040
  KNApSAcK: C00030117
  PDB-CCD: DXC[PDBj]
  J-GLOBAL: J3.873C
